Schematic model describing the protective effect of Mzb1 in AMI. Injury of cardiomyocytes led to apoptosis and mitochondrial dysfunction, ROS release, and increased inflammation
Mzb1 protects against myocardial infarction injury in mice via modulating mitochondrial function and alleviating inflammation. Lu Zhang, et al. Acta Pharmacol Sin. 2021 May;42(5):691-700. PMC8115150, F8

Mzb1 prevented injury through AMPK-PGC1α signaling pathway, recruited macrophages, and inhibited the release of inflammatory cytokines, which recovered mitochondrial function and decreased inflammation in mouse cardiomyocytes.

Possible Homo sapiens genes, matched automatically to the figure's text: MZB1, BAX, TNF
Possible Mus musculus genes, matched automatically to the figure's text: Mzb1, Bax, Tnf
